Pathway figure: Inhibition of NFKB signaling can occur at different steps of its activation pathway
Paper: NFkappaB is a Key Player in the Crosstalk between Inflammation and Cardiovascular Diseases. Antonella Fiordelisi, et al. Int J Mol Sci. 2019 Apr;20(7):1599. PMC6480579, F2
Candidate Homo sapiens genes, from OCR of the figure and alias matching: TLR9, TLR1, TLR2, NFKBIA, CHUK, NFKB2, REL, TLR8, TLR3, TLR4, IKBKB, IKBKG, RELA, RELB, TLR6, TLR7, TLR5, NFKB1, TLR10

Caption: The inhibition of NFκB signaling can occur at different steps of its activation pathway. Several inhibitors have been designed which act on IκBα degradation (TP-110), IKK activity (EF-24), NFκB nuclear translocation (SN-50), and DNA binding (tacrolimus).
